Type: protein
Organism: Homo sapiens

Targets:
1. [this protein] up-regulates the activity of BIRC2 by binding. PMID 23070005
2. [this protein] down-regulates CASP9 by binding. PMID 9545235
3. [this protein] up-regulates the activity of RIPK1 by polyubiquitination. PMID 21931591
4. [this protein] up-regulates the activity of RIPK2 by polyubiquitination. PMID 21931591
5. [this protein] up-regulates the activity of RIPK3 by polyubiquitination. PMID 21931591
6. [this protein] up-regulates the activity of RIPK4 by polyubiquitination. PMID 21931591
7. [this protein] destabilizes PACS2 by polyubiquitination. PMID 24633224
8. [this protein] destabilizes RIPK1 by polyubiquitination. PMID 18570872
9. [this protein] up-regulates the activity of RIPK1 by ubiquitination at Lys377. PMID 18621737, PMID 18570872, PMID 16603398
10. [this protein] down-regulates the activity of [this protein] by ubiquitination. PMID 14960576
11. [this protein] destabilizes DIABLO by ubiquitination. PMID 12525502
12. [this protein] down-regulates MAP3K14 by ubiquitination. PMID 20682767
13. [this protein] destabilizes TRAF2 by ubiquitination. PMID 18997794

Regulator: BIRC3
Identifier: Q13489
Protein name: Baculoviral IAP repeat-containing protein 3